Disease: IVIC syndrome
KEGG disease H02283
Category: Congenital malformation

The IVIC syndrome is an autosomal dominant complex pleiotropic syndrome with radial ray hypoplasia, hearing impairment, external ophthalmoplegia, and thrombocytopenia. It is caused by mutations in the SALL4. SALL4 encodes a transcription factor with a wide expression in early embryogenesis, and later expression restricted to adult testis and ovary.

Genes:
  SALL4 (spalt like transcription factor 4)

Classification:
  Human diseases in ICD-11 classification > 20 Developmental anomalies > Multiple developmental anomalies or syndromes > LD2F  Syndromes with multiple structural anomalies, without predominant body system involvement

Cross-references:
  ICD-11: LD2F.1Y
  OMIM: 147750

References:
  Arias S et al. The IVIC syndrome: a new autosomal dominant complex pleiotropic syndrome with radial ray hypoplasia, hearing impairment, external ophthalmoplegia, and thrombocytopenia. Am J Med Genet 6:25-59 (1980) PMID:7395922
  Paradisi I and Arias S. IVIC syndrome is caused by a c.2607delA mutation in the SALL4 locus. Am J Med Genet A 143:326-32 (2007) doi:10.1002/ajmg.a.31603
